Relations of Homo sapiens AGO1 in Comparative Toxicogenomics Database, through Pathway Commons
Gene-to-gene relations here were derived automatically, often by joining two papers through a shared chemical. They need not mean that one gene acts on the other.

AGO1 has its expression controlled by FGF2 [PMID 37664457].
AGO1 is affected by (+)-catechin [PMID 24763279]; 17beta-estradiol [PMID 22574217]; CGP 52608 [PMID 28238834]; Delta(9)-tetrahydrocannabinol [PMID 16597638, 29691375]; N(alpha)-methyl-L-tryptophan [PMID 31054353]; acrylamide [PMID 32763439]; aflatoxin B1 [PMID 27153756, 30157460]; all-trans-retinoic acid [PMID 16140955, 33167477]; benzene [PMID 19162166]; carbamazepine [PMID 25979313]; cisplatin [PMID 27392435, 27594783]; cobalt dichloride [PMID 19320972]; cyclosporin A [PMID 20106945]; dicrotophos [PMID 28302478]; ivermectin [PMID 32959892]; lead(0) [PMID 28903495]; menadione [PMID 20044591]; methylmercury chloride [PMID 28001369]; ribonucleotide; thimerosal [PMID 27188386]; urethane [PMID 28818685]; valproic acid [PMID 26272509]; vorinostat [PMID 27188386].
AGO1 is in a complex with RORA.